Curated chemical-gene interactions, Comparative Toxicogenomics Database
Organism: Canis lupus familiaris

Interactions in context:
- the compound inhibits the reaction [Calcium Oxalate results in decreased expression of TJP1 protein] (PMID 34147488)

Compound: Phalloidine (MeSH D010590)
